Signed pathway graph from Reactome. Organism: Homo sapiens.

Aborted early elongation complex activates or gives rise to (+) Early elongation complex with hyperphosphorylated Pol II CTD; Cap Binding Complex (CBC)
P-TEFb complex activates or gives rise to (+) Early elongation complex with hyperphosphorylated Pol II CTD; Cap Binding Complex (CBC)
Elongation complex is a complex of TCEA1, Early elongation complex with hyperphosphorylated Pol II CTD, Elongin Complex, ELL, FACT complex, TFIIH

Genes (3): CTD, ELL, TCEA1

Pathway: Formation of RNA Pol II elongation complex